An enzyme

Reaction:
  H2 + 2 ferricytochrome c3 = 2 H+ + 2 ferrocytochrome c3

Reactions in KEGG:
  2 Ferricytochrome c3 + Hydrogen <=> 2 Ferrocytochrome c3 + 2 H+ (R04015)

Substrates:
  H2; ferricytochrome c3

Products:
  H+; ferrocytochrome c3

Name of this enzyme: cytochrome-c3 hydrogenase
EC 1.12.2.1
Class: Oxidoreductases > Acting on hydrogen as donor > With a cytochrome as acceptor
Systematic name: hydrogen:ferricytochrome-c3 oxidoreductase
Also called: H2:ferricytochrome c3 oxidoreductase; cytochrome c3 reductase; cytochrome hydrogenase; hydrogenase [ambiguous]

Comment:
  An iron-sulfur protein. Some forms of the enzyme contain nickel ([NiFe]-hydrogenases) and, of these, some contain selenocysteine ([NiFeSe]-hydrogenases). Methylene blue and other acceptors can also be reduced.

Orthologs:
  [NiFe] hydrogenase small subunit (hydA, K18008)
  [NiFe] hydrogenase large subunit (hydB, K00437)

History:
  EC 1.12.2.1 created 1972, modified 2002

References:
  Der Vartanian DV and LeGall J. A monomolecular electron transfer chain: structure and function of cytochrome C3. Biochim Biophys Acta 346:79-99 (1974) PMID:4364940
  Higuchi Y et al. Single crystals of hydrogenase from Desulfovibrio vulgaris Miyazaki F. J Biol Chem 262:2823-5 (1987) PMID:3546297
  RIKLIS E and RITTENBERG D. Some observations on the enzyme, hydrogenase. J Biol Chem 236:2526-9 (1961) PMID:13741672
  SADANA JC and MOREY AV. Purification and properties of the hydrogenase of Desulfovibrio desulfuricans. Biochim Biophys Acta 50:153-63 (1961) PMID:13745271
  Volbeda A et al. Crystal structure of the nickel-iron hydrogenase from Desulfovibrio gigas. Nature 373:580-7 (1995) PMID:7854413
  Garcin E et al. The crystal structure of a reduced [NiFeSe] hydrogenase provides an image of the activated catalytic center. Structure 7:557-66 (1999) PMID:10378275
